Trimethoprim
Homo sapiens, Comparative Toxicogenomics Database, MeSH D014295

Trimethoprim affects the expression of mRNA:
- CD74, HLA-DOB (PMID 25811541)

Trimethoprim results in decreased activity of protein:
- CYP1A2 (PMID 26599973)
- CYP2C8 (PMID 15570183)

Interactions in context:
- [Trimethoprim results in decreased activity of CYP1A2 protein] which results in decreased metabolism of Amodiaquine (PMID 26599973)
- CYP2C8 protein results in increased metabolism of Trimethoprim (PMID 12464242)
- [Trimethoprim co-treated with Sulfadiazine] results in increased expression of IL6 protein (PMID 10888991)
- Trimethoprim inhibits the reaction [SLC22A1 protein results in increased uptake of Quercetin] (PMID 24947867)
- SLC22A3 protein results in increased transport of Trimethoprim (PMID 18253050)
- Trimethoprim inhibits the reaction [SLC47A1 protein results in increased uptake of 1-Methyl-4-phenylpyridinium] (PMID 22419765)
- Trimethoprim inhibits the reaction [SLC47A2 protein results in increased uptake of 1-Methyl-4-phenylpyridinium] (PMID 22419765)
